Automatic matches of the figure's words to Homo sapiens gene names (unchecked): PIR, MAF, FTL

Caption: Overview of the effects of IONPs on macrophage polarization. The IONPs can interact with cell surface receptors such as TLRs (1), leading to activation of the MAPK signaling pathway. Once internalized by macrophages, the IONPs are enclosed within endolysosomes where they are biodegraded. Consequently, atomic iron is released into the cytoplasm, where it engages the Fenton reaction and produces ROS (2). As a result, transcriptional reprogramming is triggered, such as that involving NF-κB (e.g., cytokines, chemokines) and NRF2 target genes (e.g., iron metabolism). NRF2, nuclear factor (erythroid-derived 2)-like 2; PIR, Pirin; FPN1, ferroportin-1; FTH1, ferritin heavy chain; FTL, ferritin light chain; MAPK, mitogen-activated protein kinases; MAF, musculoaponeurotic fibrosarcoma.
Paper: The Use of Iron Oxide Nanoparticles to Reprogram Macrophage Responses and the Immunological Tumor Microenvironment. Vladimir Mulens-Arias, et al. Front Immunol. 2021;12:693709. PMC8221395, F4
Pathway figure: Use of Iron Oxide Nanoparticles to Reprogram Macrophage Responses and the Immunological Tumor Microenvironment
